Organism: Homo sapiens
Specific function: Has been proposed to act as a receptor for neuronostatin, a peptide derived from the somatostatin/SST precursor (PubMed:22933024). Involved in blood sugar regulation through the induction of glucagon in response to low glucose (By similarity).(Microbial infection) Required for intoxication by Pseudomonas aeruginosa exotoxin A and Campylobacter jejuni CDT. May contribute to the retrograde transport of bacterial toxins, including cholera toxin, from the trans-Golgi network to the endoplasmic reticulum.
Domains: Lung_7-TM_R (PF06814)

## Associated metabolites
Exotoxin; Glucagon; neuronostatin

## Gene Ontology
Biological process: clathrin-dependent endocytosis
Cellular component: clathrin-coated vesicle; early endosome; nucleoplasm; Golgi apparatus; membrane; plasma membrane; integral to membrane
Molecular function: clathrin heavy chain binding

## References
PMID 14702039, PMID 15489334, PMID 15164053, PMID 17974005, PMID 10997877, PMID 21269460, PMID 22933024, PMID 25031321

Protein: Protein GPR107 (gene GPR107, UniProt Q5VW38, HMDBP13484); also called Lung seven transmembrane receptor 1